Ligand: Lamc3
Organism: Mus musculus
Protein name: Laminin subunit gamma-3

Receptors in cell-cell communication lists:
Dag1 (Dystroglycan 1): listed by CellChatDB v2, LIANA mouse consensus, NicheNet v1, OmniPath ligrecextra; LAMININ signalling; ecm-receptor; KEGG: mmu04512; stimulation
Itga2 (Integrin alpha-2): listed by Cain 2020, NicheNet v1, OmniPath ligrecextra, Skelly 2018; stimulation; PMID 32196115
Itga3 (Integrin alpha-3): listed by Cain 2020, NicheNet v1, OmniPath ligrecextra, Skelly 2018; stimulation; PMID 32196115
Itga6 (Integrin alpha-6): listed by Cain 2020, NicheNet v1, OmniPath ligrecextra, Skelly 2018; PMID 32196115
Itgb1 (Integrin beta-1): listed by Cain 2020, NicheNet v1, OmniPath ligrecextra, Skelly 2018; stimulation; PMID 32196115
Cd44 (CD44 antigen): listed by CellChatDB v2, LIANA mouse consensus, NicheNet v1; LAMININ signalling; ecm-receptor; KEGG: mmu04512
Itgb4 (Integrin beta-4): listed by Cain 2020, NicheNet v1, Skelly 2018
Sv2c (Synaptic vesicle glycoprotein 2C): listed by CellChatDB v2, NicheNet v1, OmniPath ligrecextra; LAMININ signalling; ecm-receptor; KEGG: mmu04512; stimulation
Itga2+Itgb1: listed by CellChatDB v2, LIANA mouse consensus; LAMININ signalling; ecm-receptor; KEGG: mmu04512
Itga3+Itgb1: listed by CellChatDB v2, LIANA mouse consensus; LAMININ signalling; ecm-receptor; KEGG: mmu04512
Itga6+Itgb1: listed by CellChatDB v2, LIANA mouse consensus; LAMININ signalling; ecm-receptor; KEGG: mmu04512
Itga6+Itgb4: listed by CellChatDB v2, LIANA mouse consensus; LAMININ signalling; ecm-receptor; KEGG: mmu04512
Itga7+Itgb1: listed by CellChatDB v2, LIANA mouse consensus; LAMININ signalling; ecm-receptor; KEGG: mmu04512
Itga9+Itgb1: listed by CellChatDB v2, LIANA mouse consensus; LAMININ signalling; ecm-receptor; KEGG: mmu04512
Itgav+Itgb8: listed by CellChatDB v2, LIANA mouse consensus; LAMININ signalling; ecm-receptor; KEGG: mmu04512
Sv2a (Synaptic vesicle glycoprotein 2A): listed by CellChatDB v2, OmniPath ligrecextra; LAMININ signalling; ecm-receptor; KEGG: mmu04512; stimulation
Sv2b (Synaptic vesicle glycoprotein 2B): listed by CellChatDB v2, OmniPath ligrecextra; LAMININ signalling; ecm-receptor; KEGG: mmu04512; stimulation
A2A864: listed by OmniPath ligrecextra; PMID 32196115
A2APM2: listed by OmniPath ligrecextra; stimulation
Itga1 (Integrin alpha-1): listed by NicheNet v1
Itga1+Itgb1: listed by CellChatDB v2; LAMININ signalling; ecm-receptor; KEGG: mmu04512
Itga7 (Integrin alpha-7): listed by NicheNet v1
Itga9 (Integrin alpha-9): listed by NicheNet v1
Itgav (Integrin alpha-V): listed by NicheNet v1
Itgb8 (Integrin beta-8): listed by NicheNet v1